MNXR149971: reaction in the MetaNetX namespace

Reaction: (2'S)-Deoxymyxol 2'-(2,4-di-O-methyl-alpha-L-fucoside) (MNXM1107430) = (3R,2'S)-Myxol 2'-(2,4-di-O-methyl-alpha-L-fucoside) (MNXM1107508)
Not balanced or not checked.
EC numbers: 1.14.13.-

The same reaction in each source database:
- KEGG R07554: (2'S)-Deoxymyxol 2'-(2,4-di-O-methyl-alpha-L-fucoside) <=> (3R,2'S)-Myxol 2'-(2,4-di-O-methyl-alpha-L-fucoside)
